Carnitine shuttle in Homo sapiens
Subsystem of Bordbar2011_TissueSpecific-Myocyte_MetablicNetwork (BioModels MODEL1111070002), a genome-scale metabolic model of Homo sapiens. It holds 1 reaction and 1 gene.

1. carnitine O-aceyltransferase, mitochondrial (CSNAT2m)
   CoA + propionyl-carnitine ⇌ L-Carnitine + Propanoyl-CoA (C3:0CoA)  (mitochondrion)
   Genes: NM_000755.2